# 12-Demethyl-11,12-dehydropaspaline + 3 Oxygen + 3 NADPH + 3 H+ <=> Terpendole I + 3 NADP+ + 3 H2O
KEGG reaction R10379

[Equation]
12-Demethyl-11,12-dehydropaspaline + 3 Oxygen + 3 NADPH + 3 H+ <=> Terpendole I + 3 NADP+ + 3 H2O

[Compounds]
* H2O (C00001, H2O)
* NADPH (C00005, C21H30N7O17P3)
* NADP+ (C00006, C21H29N7O17P3)
* Oxygen (C00007, O2)
* H+ (C00080, H)
* 12-Demethyl-11,12-dehydropaspaline (C20534, C27H35NO2)
* Terpendole I (C20543, C27H35NO5)

[Substrate-product pairs]
* NADPH / NADP+ (RC00001)
* 12-Demethyl-11,12-dehydropaspaline / Terpendole I (RC03144)

[Pathways]
* Indole diterpene alkaloid biosynthesis (map00403)
* Biosynthesis of secondary metabolites (map01110)

[Enzymes]
* (EC 1.14.13.-)

[Orthologs]
* cytochrome P450 monooxygenase (LTMQ, TERQ, K18393)

[Comment]
* cytochrome P450, LtmQ
* multi-step reaction
